Organism: Escherichia coli K-12 MG1655
Source: RegulonDB 14.5
Location: 3915553-3922440, reverse strand
Promoter sequences: the transcription start is the capital letter

Genes in order:
1. atpI (b3739): ATP synthase accessory factor AtpI
2. atpB (b3738): ATP synthase Fo complex subunit a
3. atpE (b3737): ATP synthase Fo complex subunit c
4. atpF (b3736): ATP synthase Fo complex subunit b
5. atpH (b3735): ATP synthase F1 complex subunit δ
6. atpA (b3734): ATP synthase F1 complex subunit α
7. atpG (b3733): ATP synthase F1 complex subunit γ
8. atpD (b3732): ATP synthase F1 complex subunit β
9. atpC (b3731): ATP synthase F1 complex subunit ε

Transcription units:
- atpB, atpE, atpF, atpH, atpA, atpG, atpD, atpC, from promoter atpBp1, start -219 from atpB, sequence cgtctctgcaataagcgggggcctggcagtctttctgcctaacgttttgtttatgatattTgcctggcgtcaccaggcgca; ends at a mapped terminator. Confirmed evidence, PMID 35831865, 6193097, 6318052, 22960566, 21272324, 23274360, 12754220, 12860393.
- atpB, atpE, atpF, atpH, atpA, atpG, atpD, atpC, from promoter atpBp2, start -83 from atpB, sequence gttctggcgatgttggtgttactggtggtggcgttggcggttttaaaggcggtattcttgCcgctgatcgttacgtgggtt; ends at a mapped terminator. Confirmed evidence, PMID 35831865, 6193097, 6318052, 23274360, 21272324, 12754220, 12860393.
- atpI, atpB, atpE, atpF, atpH, atpA, atpG, atpD, atpC, from promoter atpIp (sigma70), start -85 from atpI, sequence ttattcaccttttggctacttattgtttgaaatcacgggggcgcaccgtataatttgaccGctttttgatgcttgactcta; ends at a mapped terminator. Confirmed evidence, PMID 35831865, 6193096, 6193097, 6318052, 8824597, 23274360, 21272324, 12754220, 12860393.

Operon: atpIBEFHAGDC
